AMP biosynthesis via salvage pathway in Neisseria meningitidis serogroup C / serotype 2a (strain ATCC 700532 / DSM 15464 / FAM18)

Class: Purine metabolism

Sub-pathway: AMP from ADP
Step 1 of 1: Adenylate kinase, gene adk (NMC0767), UniProt A1KT73, EC 2.7.4.3
  AMP + ATP = 2 ADP [RHEA:12973]
  Location: Cytoplasm
  Evidence for the pathway: by sequence model

Sub-pathway: AMP from adenine
Step 1 of 1: Adenine phosphoribosyltransferase, gene apt (NMC1580), UniProt A1KV71, EC 2.4.2.7
  AMP + diphosphate = 5-phospho-alpha-D-ribose 1-diphosphate + adenine [RHEA:16609]
  Location: Cytoplasm
  Function: Catalyzes a salvage reaction resulting in the formation of AMP, that is energically less costly than de novo synthesis.
  Evidence for the pathway: by sequence model
